MONOMER-12975 (cpd27477) in ModelSEED biochemistry

Synonyms: an NS5B protein; non structural protein 5B

MetaCyc MONOMER-12975

Formed in:
- MONOMER-12970 <=> MONOMER-12971 + MONOMER-12972 + MONOMER-12973 + MONOMER-12974 + MONOMER-12975 (rxn18084, EC 3.4.21.113)
- H2O + MONOMER-12970 <=> MONOMER-12971 + MONOMER-12972 + MONOMER-12973 + MONOMER-12974 + MONOMER-12975 (rxn48143, EC 3.4.21.113)